Transcriptional regulation of glycolytic and mitochondrial metabolism
Transcriptional Regulation of Stem Cell and Cancer Stem Cell Metabolism. Ahmet Alptekin, et al. Curr Stem Cell Rep. 2017 Mar;3(1):19-27. PMC5597247, F1

Transcriptional regulation of glycolytic and mitochondrial metabolism. HIF1α, MYC, and OCT4 transcriptionally activate glycolytic enzymes and regulators, whereas PGC1, ERR, and STAT3 stimulate OXPHOS by upregulating mitochondrial enzymes and proteins. ALDOA, fructose-bisphosphate aldolase A; ENO, enolase; ETC, electron transport chain; HK, hexokinase; GAPDH, glyceraldehyde-3-phosphate dehydrogenase; GPI, glucose-6-phosphate isomerase; LDHA, lactate dehydrogenase; PDH, pyruvate dehydrogenase; PDK, pyruvate dehydrogenase kinase; PFK1, phosphofructokinase-1; PGAM; phosphoglycerate mutase; PGK, phosphoglycerate kinase; PK, pyruvate kinase; PPP, pentose phosphate pathway.

Possible Homo sapiens genes, matched automatically to the figure's text: ALDOA, MEIS1, HIF1A, MYC, ENO1, LDHA, UCP2, MITF, STAT3
Possible Mus musculus genes, matched automatically to the figure's text: Aldoa, Meis1, Hif1a, Myc, Eno1, pk, Ldha, Ucp2, Mitf, Stat3
